An enzyme

Reaction:
  a monocarboxylic acid amide + H2O = a monocarboxylate + NH3

Reactions in KEGG:
  Amide + H2O <=> Carboxylate + Ammonia (R06134)
  Acetamide + H2O <=> Acetate + Ammonia (R00321)
  2-Phenylacetamide + H2O <=> Phenylacetic acid + Ammonia (R02540)
  (Indol-3-yl)acetamide + H2O <=> Indole-3-acetate + Ammonia (R03096)
  4-Guanidinobutanamide + H2O <=> 4-Guanidinobutanoate + Ammonia (R03180)
  Monocarboxylic acid amide + H2O <=> Carboxylate + Ammonia (R03909)
  Acrylic acid + Ammonia <=> Acrylamide + H2O (R05551)
  Benzamide + H2O <=> Benzoate + Ammonia (R05590)

Substrates:
  monocarboxylic acid amide; H2O

Products:
  monocarboxylate; NH3

Pathways:
  Arginine and proline metabolism (map00330)
  Phenylalanine metabolism (map00360)
  Tryptophan metabolism (map00380)
  Aminobenzoate degradation (map00627)
  Styrene degradation (map00643)
  Metabolic pathways (map01100)
  Microbial metabolism in diverse environments (map01120)

The enzyme described above: amidase
EC 3.5.1.4
Class: Hydrolases > Acting on carbon-nitrogen bonds, other than peptide bonds > In linear amides
Systematic name: acylamide amidohydrolase
Also called: acylamidase; acylase (misleading); amidohydrolase (ambiguous); deaminase (ambiguous); fatty acylamidase; N-acetylaminohydrolase (ambiguous)

Orthologs:
  amidase (amiE, K01426): budding yeast AMD2; Arabidopsis AMI1, AT4G34880

History:
  EC 3.5.1.4 created 1961, modified 2011

References:
  Bray HG et al. The fate of certain organic acids and amides in the rabbit. 7. An amidase of rabbit liver. Biochem J 44:618-25 (1949) PMID:16748573
  BRAY HG et al. The fate of certain organic acids and amides in the rabbit; further observations on the hydrolysis of amides by tissue extracts. Biochem J 47:294-9 (1950) PMID:14800883
